EC 5.4.99.9: UDP-galactopyranose mutase (BRENDA) (part 2 of 4)
kcat/KM in Aspergillus fumigatus: 650 mM-1 s-1 for UDP-D-galactofuranose (in 25 mM HEPES, 125 mM NaCl, 20 mM dithionite, pH 7.5, at 37°C) [Oppenheimer 2010]; 0.00013 mM-1 s-1 for UDP-alpha-D-galactopyranose (pH 7.0, 37°C, mutant R182A) [van Straaten 2012]; 0.003 mM-1 s-1 for UDP-alpha-D-galactopyranose (pH 7.0, 37°C, mutant R327K) [van Straaten 2012]; 0.02 mM-1 s-1 for UDP-alpha-D-galactopyranose (pH 7.0, 37°C, mutant R182K) [van Straaten 2012]; 0.205 mM-1 s-1 for UDP-alpha-D-galactopyranose (pH 7.0, 37°C, wild-type enzyme) [van Straaten 2012]; 0.7 mM-1 s-1 for UDP-alpha-D-galactofuranose (pH and temperature not specified in the publication, recombinant mutant Y317A) [Da Fonseca 2014]; 0.8 mM-1 s-1 for UDP-alpha-D-galactofuranose (pH and temperature not specified in the publication, recombinant mutant N207A) [Da Fonseca 2014]; 2 mM-1 s-1 for UDP-alpha-D-galactofuranose (pH and temperature not specified in the publication, recombinant mutant Q107A) [Da Fonseca 2014]; 3 mM-1 s-1 for UDP-alpha-D-galactofuranose (pH and temperature not specified in the publication, recombinant mutant Y104A) [Da Fonseca 2014]; 3.5 mM-1 s-1 for UDP-alpha-D-galactofuranose (pH and temperature not specified in the publication, recombinant mutant F66A) [Da Fonseca 2014]; 654.5 mM-1 s-1 for UDP-alpha-D-galactofuranose (pH and temperature not specified in the publication, recombinant wild-type enzyme) [Da Fonseca 2014]; 0.33 mM-1 s-1 for UDP-beta-L-arabinofuranose (pH 7.0, 37°C, recombinant mutant W315A) [Pierdominici-Sottile 2018]; 1.4 mM-1 s-1 for UDP-alpha-D-galactofuranose (pH 7.0, 37°C, recombinant mutant W315A) [Pierdominici-Sottile 2018]; 1.489 mM-1 s-1 for UDP-beta-L-arabinofuranose (pH 7.0, 37°C, recombinant wild-type enzyme) [Pierdominici-Sottile 2018]; 222.22 mM-1 s-1 for UDP-alpha-D-galactofuranose (pH 7.0, 37°C, recombinant wild-type enzyme) [Pierdominici-Sottile 2018]
Function in Aspergillus fumigatus: physiological function (the enzyme is involved in the synthesis of the cell wall) [Penman 2012]; evolution (substrate recognition of bacterial and eukaryotic enzyme, involving a dynamic Arg, conserved steric interactions, and enzyme-substrate noncovalent interactions, overview. Domain 1 is important for positioning Galp for nucleophilic attack, domain 2 provides most of the interactions with the uridine group, and domain 3 figures prominently in binding the diphosphate) [Tanner 2014]; substrate recognition mechanism, overview. Molecular dynamics studies of active site flexibility, overview [Tanner 2014]; physiological function (UDP-galactopyranose mutase catalyzes the isomerization of UDP-galactopyranose to UDP-galactofuranose, the biosynthetic precursor of galactofuranose residues, which are essential components of the cell wall and play an important role in Aspergillus fumigatus virulence) [Qi 2011]; evolution (conserved active site residues in Aspegillus fumigatus UGM compared to prokaryotic UGMs, overview) [van Straaten 2012]; Arg182 and Arg327 play important roles in stabilizing the position of the diphosphates of the nucleotide sugar and help to facilitate the positioning of the galactose moiety for catalysis. Substrate recognition and structural changes observed upon substrate binding involving the mobile loops and the critical arginine residues Arg182 and Arg327, overview. The Aspergillus fumigatus enzyme contains a third flexible loop (loop III) above the si-face of the isoalloxazine ring that changes position depending on the redox state of the flavin cofactor [van Straaten 2012]; evolution the enzyme belongs to the group of flavoenzymes, a unifying concept of flavin hot spots is introduced to understand and categorize the mechanisms and reactivities of both traditional and noncanonical flavoenzymes. The major hot spots of reactivity include the N5, C4a, and C4O atoms of the isoalloxazine, and the 20 hydroxyl of the ribityl chain. The role of hot spots in traditional flavoenzymes, such as monooxygenases, and description of flavin hot spots in noncanonical flavoenzymes, overview [Sobrado 2017]; malfunction without residue His63, the distance between the FAD C4OH and the Galp O5 is not decreased by bending of the flavin ring preventing the proton transfer step. Therefore, the reaction will stall at the FAD-Galp step, accounting for why this intermediate is observed in the AfUGMH63A structure [Sobrado 2017]; analysis of the structure of the UGM adduct in combination with quantum mechanics/molecular mechanics (QM/MM) molecular dynamics studies, overview. The simulations indicate that after formation of the N5-galactose adduct, the next step is deprotonation of the N5-atom by the C4O. The distance between the N5-H and the C4O in the reduced FAD is 2.4 A (from about 2.7 A in the oxidized form) due to bending of the flavin. Molecular dynamics simulations indicate that the bending is further increased in the transition state, decreasing the distance between these two atoms to 1.5 A. This process is stabilized by interactions of the positively charged His63 with the electron rich flavin. The next step in the reaction is opening of the sugar ring. This step is coupled to the formation of the N5-iminum ion and is facilitated by protonation of Galp O5 atom. Bending of the flavin, which brings the FAD C4OH and the Galp O5 together for proton transfer, is also required in this step. The Galp O5 atom is shifts 1.2 A towards the FAD C4O in the FADGalp adduct structure. Formation of the FAD-Galp-iminium ion activates the Galp C1 for attack by the C4-OH to generate the furanose form of the sugar. Deprotonation of the sugar C4-OH prior to this step is facilitated by the FAD C4O atom. The proton now at the FAD C4O position is then transferred back to the FAD N5 atom. The final step is the attack of the Galf C1 by UDP to form UDP-Galf, which yields the reduced flavin [Sobrado 2017]
Function in Aspergillus fumigatus: malfunction (kinetic parameters for the reduction of AfUGM mutant enzymes by NADPH compared to wild-type enzyme, overview. The active site mutants show high losses of catalytic efficiency compared to the wild-type) [Da Fonseca 2014]; residues F66, Y104, Q107, N207, and Y317 are important for promoting the transition state conformation for UDP-galactofuranose formation. The active site residues are conserved in eukaryotic UGMs but are absent or different in bacterial UGMs [Da Fonseca 2014]; physiological function (UDP-galactopyranose mutase (UGM) catalyzes the interconversion between UDP-galactopyranose and UDPgalactofuranose. Galactofuranose is found in bacterial and fungal cell walls and is a cell surface virulence factor in protozoan parasites. UGMs are active only in the reduced form) [Da Fonseca 2014]; malfunction (the UGM H63A lacks catalytic activity) [Mehra-Chaudhary 2016]; structure analysis reveals UDP bound in the active site and galactopyranose linked to the FAD through a covalent bond between the anomeric C of galactopyranose and N5 of the FAD. The structure confirms the role of the flavin as nucleophile and supports the hypothesis that the proton destined for O5 of galactofuranose is shuttled from N5 of the FAD via O4 of the FAD. His63 is part of the conserved histidine loop, which has the sequence GGHVIF in AfUGM. All UGMs have Gly and His at positions 1 and 3 of the loop, respectively. The conformation of the His loop of AfUGM depends on the redox state of the flavin. The protein-flavin interactions are thought be essential for maintaining the active conformation of UGM [Mehra-Chaudhary 2016]; physiological function (UDP-galactopyranose mutase (UGM) plays an essential role in galactofuranose biosynthesis in pathogens by catalyzing the conversion of UDP-galactopyranose to UDP-galactofuranose) [Mehra-Chaudhary 2016]; molecular dynamics simulations. Binding modes of substrates in the active site of enzyme AfUGM [Pierdominici-Sottile 2018]; physiological function (galactofuranose (Galf) biosynthesis begins with the conversion of UDP-galactopyranose (UDP-Galp) to UDP-Galf as a rate-limiting step catalyzed by the flavoenzyme UDP-galactopyranose mutase (UGM). Enzyme UGM is essential for the survival and proliferation of several pathogens. UGM from the pathogenic fungus Aspergillus fumigatus also catalyzes the isomerization of UDP-arabinopyranose (UDP-Arap), which differs from UDPGalp by lacking a -CH2-OH substituent at the C5 position of the hexose ring) [Pierdominici-Sottile 2018]
Function in Aspergillus fumigatus: malfunction (AfUgmA residues R182 and R327 are important for its function in vivo, with even conservative amino (RK) substitutions producing AnugmADELTA-phenotype strains. Loss of cell wall alpha-D-galactofuranose is associated with increased hyphal surface adhesion. AfUgmA active site mutations do not affect UgmA-GFP cytoplasmic distribution. Mutant phenotypes, overview) [Alam 2014]; AfUgmA residues R182 and R327 are important for its function in vivo, with even conservative amino (RK) substitutions producing AnugmADELTA phenotype strains [Alam 2014]
Localisation in Aspergillus fumigatus: cytoplasm (GFP-tagged enzyme) [Alam 2014]
Variants in Aspergillus fumigatus: R182A (site-directed mutagenesis, the mutant is almost inactive) [van Straaten 2012]; R182K (site-directed mutagenesis, the mutant shows reduced activity compared to the wild-type enzyme) [van Straaten 2012]; R327A (site-directed mutagenesis, inactive mutant) [van Straaten 2012]; R327K (site-directed mutagenesis, the mutant shows highly reduced activity compared to the wild-type enzyme) [van Straaten 2012]; H63N site-directed mutagenesis, the structure of enzyme mutant AfUGMH63A complexed with the substrate UDP-Galp shows the presence of a C1-galactose-N5-FAD adduct (PDB ID 5HHF) [Sobrado 2017]; F66A (site-directed mutagenesis, the mutant enzyme shows a high decrease in kcat/KM value compared to wild-type, but the mutation does not significantly affect the kinetics of enzyme activation by NADPH. Crystal structure determination of the enzyme ligand-free or in complex with UDP or UDP and substrate UDP-alpha-D-galactopyranose) [Da Fonseca 2014]; kinetic parameters for the reduction of AfUGM mutant enzymes by NADPH compared to wild-type enzyme, overview [Da Fonseca 2014]; N207A (site-directed mutagenesis, the mutant enzyme shows a high decrease in kcat/KM value compared to wild-type, but the mutation does not significantly affect the kinetics of enzyme activation by NADPH. Crystal structure determination of the enzyme ligand-free or in complex with UDP) [Da Fonseca 2014]; Q107A (site-directed mutagenesis, the mutant enzyme shows a high decrease in kcat/KM value compared to wild-type, but the mutation does not significantly affect the kinetics of enzyme activation by NADPH. Crystal structure determination of the ligand-free enzyme) [Da Fonseca 2014]; Y104A (site-directed mutagenesis, the mutant enzyme shows a high decrease in kcat/KM value compared to wild-type, but the mutation does not significantly affect the kinetics of enzyme activation by NADPH. Crystal structure determination of the ligand-free enzyme) [Da Fonseca 2014]; Y317A (site-directed mutagenesis, the mutant enzyme shows a high decrease in kcat/KM value compared to wild-type, but the mutation does not significantly affect the kinetics of enzyme activation by NADPH. Crystal structure determination of the enzyme ligand-free or in complex with UDP) [Da Fonseca 2014]; H63A (site-directed mutagenesis, inactive mutant) [Mehra-Chaudhary 2016]; W315A (site-directed mutagenesis, the mutant shows reduced activity compared to the wild-type enzyme. The extra space afforded by the absence of the Trp315 wall possibly lowers the free energy barrier of the cyclization step of the catalytic mechanism, allowing product release to become rate-limiting) [Pierdominici-Sottile 2018]
Variants in Aspergillus fumigatus: F66A (site-directed mutagenesis, the residue is located at the end of AfUgmA loop III and may control loop III flipping and consequently opening of the mobile loops depending on the redox state of the cofactor. The colony morphology, cell wall composition, hyphal surface adhesion and response to antifungal drugs of the mutant are altered compared to wild-type) [Alam 2014]; H63N (site-directed mutagenesis, the residue is part of the flexible loop (loop III) above the si-face of the isoalloxazine ring. The colony morphology, cell wall composition, hyphal surface adhesion and response to antifungal drugs of the mutant are altered compared to wild-type) [Alam 2014]; the AfUgmA enzyme deletion mutant shows increased sensitivity to antifungal drugs, particularly caspofungin. Reduced beta-glucan content is correlated with increased caspofungin sensitivity [Alam 2014]; R182A (site-directed mutagenesis, the colony morphology, cell wall composition, hyphal surface adhesion and response to antifungal drugs of the mutant are altered compared to wild-type) [Alam 2014]; R182K (site-directed mutagenesis, the colony morphology, cell wall composition, hyphal surface adhesion and response to antifungal drugs of the mutant are altered compared to wild-type) [Alam 2014]; R327A (site-directed mutagenesis, the colony morphology, cell wall composition, hyphal surface adhesion and response to antifungal drugs of the mutant are altered compared to wild-type) [Alam 2014]; R327K (site-directed mutagenesis, the colony morphology, cell wall composition, hyphal surface adhesion and response to antifungal drugs of the mutant are altered compared to wild-type) [Alam 2014]
Subunits in Aspergillus fumigatus: homotetramer (4 * 55000, SDS-PAGE) [Oppenheimer 2010]; homotetramer (4 * 57152, calculated from amino acid sequence) [Oppenheimer 2010]; x * 57200, about, sequence calculation [Penman 2012]; the tertiary structure dictates the oligomeric state, oligomeric state and quaternary structure, overview [Tanner 2014]; tetramer (dimer-of-dimers tetramer in solution, the C-terminal helix of domain 1 and residue Arg133 in AfUGM form intersubunit hydrogen bonds in the AfUGM tetramer, while long side chains protruding from a helix of domain 2 likely prevent formation of the intersubunit 4-helix bundle that stabilizes the AfUGM tetramer) [Tanner 2014]
Molecular weight in Aspergillus fumigatus: 55000 Da (4 * 55000, SDS-PAGE) [Oppenheimer 2010]; 57152 Da (4 * 57152, calculated from amino acid sequence) [Oppenheimer 2010]; 228600 Da (calculated from amino acid sequence) [Oppenheimer 2010]; 275000 Da (gel filtration) [Oppenheimer 2010]; 57200 Da (x * 57200, about, sequence calculation) [Penman 2012]
pH optimum in Aspergillus fumigatus: 7 (assay at) [Tanner 2014, van Straaten 2012, Martin Del Campo 2017, Pierdominici-Sottile 2018]; 7.5 (assay at) [Qi 2011]
Temperature optimum in Aspergillus fumigatus: 37 °C (assay at) [Qi 2011, van Straaten 2012, Pierdominici-Sottile 2018]; 25 °C (assay at) [Martin Del Campo 2017]
Crystal structure in Aspergillus fumigatus: purified recombinant enzyme, sitting drop vapour diffusion method, mixing of 500 nl 15 mg/ml protein solution with 500 nl reservoir solution, containing 0.1 M HEPES, pH 7.5, 20% PEG 3350, 0.4 M ammonium sulfate, 4% formamide, and equilibration against 0.07 ml reservoir solution, for enzyme complex crystals, the enzyme is incubated for 10 min on ice with various substrate/inhibitor/reducing ligands 10 mM UDP-Galp, 10 mM UDP, 5 mM UDP-glucose, 5-20 mM sodium dithionite, respectively, before crystallization, 2 days, X-ray diffraction structure determination and analysis at 3.25 A resolution. Incorporation of selenomethionine is achieved, but the resulting crystals do not allow solution of the phase problem [Penman 2012]; crystal structure analysis, two crystal forms, hexagonal and triclinic [Tanner 2014]; wild-type and mutant enzyme in complex with substrate UDP-alpha-D-galactopyranose or with inhibitor UDP, microbatch method at room temperature, for the substrate complex crystals: 10 mg/ml protein in 50 mM Tris, pH 8.0, 5 mM DTT, with 10 mM UDP-alpha-D-galactopyranose, and 10 mM dithionite, for the inhibitor complex crystals: 10 mg/ml protein in 25 mM Tris malonate, pH 8.0, and 10 mM UDP, for mutant enzyme-substrate complexes: 10 mg/ml protein in 25 mM Tris malonate, pH 8.0, with 15 mM UDP-alpha-D-galactopyranose, mixing of equal volumes of protein solution (with or without ligand) and crystallization solution and overlaid with oil, X-ray diffraction structure determination and analysis at 2.3-3.15 A resolution [van Straaten 2012]; the structure of enzyme mutant AfUGMH63A complexed with the substrate UDP-Galp shows the presence of a C1-galactose-N5-FAD adduct (PDB ID 5HHF), a covalent intermediate bound to AfUGMH63A [Sobrado 2017]; purified ligand-free recombinant oxidized mutant enzyme variants F66A, Y104A, Q107A, N207A, and Y317A, grown in sitting drops at room temperature with a reservoir solution containing 1.2-1.4 M ammonium sulfate and 0.1 M sodium acetate at pH 4.5, equal volumes of protein solution, containing 5-9 mg/ml enzyme in 125 mM NaCl, 25 mM HEPES, pH 7.5, and 1 mM Tris(3-hydroxypropyl)phosphine, and reservoir solution are mixed, and large yellow hexagonal crystals are obtained. Crystals of reduced, ligand-free AfUGM mutant enzymes and of reduced mutants AfUGMF66A, AfUGMN207A, and AfUGMY317A in complex with UDP are obtained by exchanging the mother liquor of the respective oxidized crystal with a reducing cryobuffer containing 1.6 M ammonium sulfate, 0.2 M sodium acetate pH 4.5, 25% ethylene glycol or glycerol, and 80 mM dithionite, with or without 200 mM UDP, AfUGM is fully reduced in solution by 80 mM dithionite, and the yellow color of the crystals is bleached upon soaking, consistent with reduction, X-ray diffraction structure determination and analysis at 2.05-2.30 A resolution [Da Fonseca 2014]
Crystal structure in Aspergillus fumigatus: purified recombinant enzyme mutant H63A with bound UDP-alpha-D-galactopyranose substrate, X-ray diffraction structure determination and analysis. In crystallo capture of a covalent intermediate in the UDP-galactopyranose mutase reaction, structure analysis, detailed overview [Mehra-Chaudhary 2016]
Cloning in Aspergillus fumigatus: expression in Escherichia coli [Bakker 2005]; expressed in Escherichia coli [Schmalhorst 2008]; expressed in Escherichia coli BL21T1 cells [Oppenheimer 2010]; recombinant expression of GST-tagged enzyme in Escherichia coli strain BL21 (DE3) pLysS, and in strain B893 (DE3) pLysS for the selnomethionine-labeled enzyme [Penman 2012]; gene ugmA, recombinant expression of His8-tagged enzyme in Escherichia coli strain BL21(DE3) [Martin Del Campo 2017]
Purification in Aspergillus fumigatus: nickel immobilized affinity chromatography and DEAE column chromatography [Oppenheimer 2010]; recombinant GST-tagged enzyme from Escherichia coli strain BL21 (DE3) pLysS or B893 (DE3) pLysS by glutathione affinity chroatography and gel filtration [Penman 2012]; recombinant His8-tagged enzyme from Escherichia coli strain BL21(DE3) by nickel affinity chromatography, tag cleavage with TEV protease, dialysis, and another step of nickel affinity chromatography and dialysis [Martin Del Campo 2017]
Application in Aspergillus fumigatus: drug development (the product galactofuranose is valued as an important target for the development of new antituberculosis drugs) [Bakker 2005]; medicine (the UDP-galactopyranose mutase is an appealing adjunct therapeutic target in combination with other drugs against Aspergillus fumigatus) [Schmalhorst 2008]; drug development (the enzyme is a potential drug target involved in the synthesis of the cell wall of this fungal pathogen) [Penman 2012]; drug development (inhibitors of the enzyme that block the biosynthesis of UDP-galactofuranose can lead to novel chemotherapeutics for treating Aspergillus fumigatus-related diseases) [Qi 2011]; drug development (the enzyme is a cell surface virulence factor in protozoan parasites and absent in humans, it is therefore a good drug target) [Da Fonseca 2014]
Names used in Aspergillus fumigatus: UDP-galactopyranose mutase [Bakker 2005]; UGM [Bakker 2005, Oppenheimer 2010, Penman 2012, Tanner 2014, Qi 2011, van Straaten 2012, Sobrado 2017, Martin Del Campo 2017, Da Fonseca 2014, Mehra-Chaudhary 2016, Pierdominici-Sottile 2018, Alam 2014]; UGM (the key enzyme of galactofuranose metabolism controls the biosynthesis of galactomannan and galactofuranose containing glycoconjugates) [Schmalhorst 2008]; AfUGM [Martin Del Campo 2017, Da Fonseca 2014, Pierdominici-Sottile 2018]; UDP-Galp mutase [Martin Del Campo 2017]; glfA [Pierdominici-Sottile 2018, Alam 2014]

Protein in Mycobacterium tuberculosis: studied in [Caravano 2006a, Beis 2005, Eppe 2008, Dykhuizen 2008, Dykhuizen 2009, Borrelli 2010, Partha 2010, Tanner 2014, Sun 2012, Kincaid 2015, Martin Del Campo 2017, Da Fonseca 2014, Kuppala 2015, Mahdavi-Amiri 2016, Shi 2016]; glf (P9WIQ1) [Gruber 2009a, van Straaten 2015]
Reaction and mechanism in Mycobacterium tuberculosis: UDP-alpha-D-galactopyranose = UDP-alpha-D-galactofuranose (reaction mechanism, overview. FAD-UDP-alpha-D-galactopyranose/UDP-alpha-D-galactofuranose adduct as an intermediate in the catalytic cycle, the chemical mechanism for UGM involves an SN2-type displacement of UDP from UDP-alpha-D-galactopyranose/UDP-alpha-D-galactofuranose by N5 of FADred) [Sun 2012]; UDP-alpha-D-galactopyranose = UDP-alpha-D-galactofuranose (detailed reaction mechanism involving SN2-type steps, overview) [Mahdavi-Amiri 2016]; UDP-alpha-D-galactopyranose = UDP-alpha-D-galactofuranose (enzyme-substrate binding structure and mechanism) [van Straaten 2015]
Natural substrates and products in Mycobacterium tuberculosis: UDP-galactopyranose <=> UDP-galactofuranose (essential step of mycobacterial cell wall biosynthesis) [Caravano 2006a]; UDP-D-galactopyranose <=> UDP-D-galactofuranose [Beis 2005]; UDP-alpha-D-galactopyranose <=> UDP-alpha-D-galactofuranose [Tanner 2014, Sun 2012, Kincaid 2015, Martin Del Campo 2017, Da Fonseca 2014, Kuppala 2015, Mahdavi-Amiri 2016, Shi 2016, van Straaten 2015]
Substrates and products in Mycobacterium tuberculosis: 1,4-anhydrogalactopyranose does not react with UGM and UDP to form UDP-galactopyranose or UDP-galactofuranose [Caravano 2006a]; UDP-galactopyranose <=> UDP-galactofuranose [Caravano 2006a, Eppe 2008, Dykhuizen 2008, Gruber 2009a]; UDP-(6-deoxy-6-fluoro)-D-galactofuranose -> ? [Eppe 2008]; UDP-2-fluoro-galactofuranose -> ? [Eppe 2008]; UDP-3-deoxy-3-fluoro-D-galactofuranose -> ? [Eppe 2008]; UDP-beta-L-arabinofuranose -> ? [Eppe 2008]; UDP-galactopyranose -> UDP-galactofuranose [Dykhuizen 2009]; UDP-D-galactopyranose -> UDP-D-galactofuranose [Borrelli 2010]; UDP-alpha-D-galactopyranose <=> UDP-alpha-D-galactofuranose [Partha 2010]; UDP-alpha-D-galactopyranose <=> UDP-alpha-D-galactofuranose (the equilibrium of the UGM-catalyzed reaction favors UDP-Galp by the ratio of 11:1) [Tanner 2014]; UDP-alpha-D-galactofuranose <=> UDP-alpha-D-galactopyranose [Da Fonseca 2014]; UDP-alpha-D-galactofuranose <=> UDP-alpha-D-galactopyranose (UGM-catalyzed interconversion) [Shi 2016]; UDP-alpha-D-galactopyranose <=> UDP-alpha-D-galactofuranose (UGM-catalyzed interconversion) [Shi 2016]; analysis of the structural basis of ligand binding to UDP-galactopyranose mutase from Mycobacterium tuberculosis using substrate and tetrafluorinated substrate analogues, overview [van Straaten 2015]; UDP-2,3-dideoxy-2,2,3,3-tetrafluoro-alpha-D-galactopyranose <=> UDP-2,3-dideoxy-2,2,3,3-tetrafluoro-alpha-D-galactofuranose [van Straaten 2015]; UDP-alpha-D-galactopyranose <=> UDP-alpha-D-galactofuranose (substrate binding structure of wild-type and mutant P306R, three-dimensional structure of the reduced MtUGM:UDP-Galp dimer, detailed overview. Substrate binding induces local changes in MtUGM active site) [van Straaten 2015]
Cofactors in Mycobacterium tuberculosis: FAD [Caravano 2006a, Beis 2005, Eppe 2008, Borrelli 2010, Partha 2010, Da Fonseca 2014, Kuppala 2015, Mahdavi-Amiri 2016]; FAD (FAD-containing enzyme) [Gruber 2009a]; flavin (flavoenzyme) [Tanner 2014]; FADH2 (reduced FAD is required for activity. Reconstitution of apoenzyme with other FAD analogues, e.g. with methoxy-FAD, trifluoromethyl-FAD, or chloro-FAD, which are less effective than FAD, overview) [Sun 2012]; FAD (enzyme UGM possesses a flavin adenine dinucleotide (FAD) cofactor that it uses to catalyze ring contraction of UDP-galactopyranose (UDP-Galp) to form UDP-galactofuranose (UDP-Galf)) [Kincaid 2015]; UGMs are active only in the reduced form [Da Fonseca 2014]; NADPH [Da Fonseca 2014]; FAD (FADH-) [Shi 2016]; FAD (enzyme interaction mechanism, overview) [van Straaten 2015]
Inhibitors (-) in Mycobacterium tuberculosis: fluorinated substrate analogues under non-reducing conditions [Caravano 2006a]; UDP [Caravano 2006a, Borrelli 2010]; N-(4-[4-[8-([[3-carboxy-4-(6-hydroxy-3-oxo-3H-xanthen-9-yl)phenyl]carbamothioyl]amino)octyl]phenyl]-2,3-dihydro-1,3-thiazol-2-yl)-4-chlorophenylalanine [Dykhuizen 2009]; (4-chlorophenyl)-[1-(4-chlorophenyl)-3-hydroxy-5-methyl-1H-pyrazol-4-yl]-methanone [Borrelli 2010]; 3-(4-iodophenyl)-2-[4-(3,4-dichlorophenyl)-thiazol-2-ylamino]-propionic acid [Borrelli 2010]; ethambutol [Borrelli 2010]; Quinine [Borrelli 2010]; UDP-CH2-Galp (moderate inhibition of UGM) [Partha 2010]; 2-((4-(3,4-dichlorophenyl)thiazol-2-yl)amino)-3-(4-iodophenyl)propanoic acid [Kincaid 2015]; 2-(3-((4-chlorophenoxy)methyl)-6-(p-tolyl)-7H-[1,2,4]triazolo[3,4-b][1,3,4]thiadiazin-7-yl)acetic acid (97% inhibition at 0.1 mM) [Kincaid 2015]; 2-(3-((4-chlorophenoxy)methyl)-6-(thiophen-2-yl)-7H-[1,2,4]triazolo[3,4-b][1,3,4]thiadiazin-7-yl)acetic acid (95% inhibition at 0.1 mM) [Kincaid 2015]; 2-(3-(2-methylfuran-3-yl)-6-phenyl-7H-[1,2,4]triazolo[3,4-b][1,3,4]thiadiazin-7-yl)acetic acid (25% inhibition at 0.1 mM) [Kincaid 2015]; 2-(3-(4-bromobenzyl)-6-(4-chlorophenyl)-7H-[1,2,4]triazolo[3,4-b][1,3,4]thiadiazin-7-yl)acetic acid (second generation compound, competitive, 100% inhibition at 0.1 mM) [Kincaid 2015]; 2-(3-(4-fluorobenzyl)-6-(p-tolyl)-7H-[1,2,4]triazolo[3,4-b][1,3,4]thiadiazin-7-yl)acetic acid (96% inhibition at 0.1 mM) [Kincaid 2015]; 2-(3-(4-fluorobenzyl)-6-(thiophen-2-yl)-7H-[1,2,4]triazolo[3,4-b][1,3,4]thiadiazin-7-yl)acetic acid (92% inhibition at 0.1 mM) [Kincaid 2015]; 2-(3-(4-fluorobenzyl)-6-phenyl-7H-[1,2,4]triazolo[3,4-b][1,3,4]thiadiazin-7-yl)acetic acid (92% inhibition at 0.1 mM) [Kincaid 2015]; 2-(3-(4-fluorophenyl)-6-phenyl-7H-[1,2,4]triazolo[3,4-b][1,3,4]thiadiazin-7-yl)acetic acid (74% inhibition at 0.1 mM) [Kincaid 2015]; 2-(3-(furan-2-yl)-6-(p-tolyl)-7H-[1,2,4]triazolo[3,4-b][1,3,4]thiadiazin-7-yl)acetic acid (62% inhibition at 0.1 mM) [Kincaid 2015]; 2-(3-(furan-2-yl)-6-(thiophen-2-yl)-7H-[1,2,4]triazolo[3,4-b][1,3,4]thiadiazin-7-yl)acetic acid (46% inhibition at 0.1 mM) [Kincaid 2015]; 2-(3-(furan-2-yl)-6-phenyl-7H-[1,2,4]triazolo[3,4-b][1,3,4]thiadiazin-7-yl)acetic acid (34% inhibition at 0.1 mM) [Kincaid 2015]; 2-(3-cyclopropyl-6-phenyl-7H-[1,2,4]triazolo[3,4-b][1,3,4]thiadiazin-7-yl)acetic acid (8.9% inhibition at 0.1 mM) [Kincaid 2015]; 2-(6-(4-chlorophenyl)-3-(2-methoxyphenyl)-7H-[1,2,4]triazolo[3,4-b][1,3,4]thiadiazin-7-yl)acetic acid (91% inhibition at 0.1 mM) [Kincaid 2015]
Inhibitors (-) in Mycobacterium tuberculosis: 2-(6-(4-chlorophenyl)-3-(4-fluorophenyl)-7H-[1,2,4]triazolo[3,4-b][1,3,4]thiadiazin-7-yl)acetic acid (96% inhibition at 0.1 mM) [Kincaid 2015]; 2-(6-(4-chlorophenyl)-3-(thiophen-2-yl)-7H-[1,2,4]triazolo[3,4-b][1,3,4]thiadiazin-7-yl)acetic acid (first generation compound, competitive, 95% inhibition at 0.1 mM) [Kincaid 2015]; 2-(6-(4-chlorophenyl)-7H-[1,2,4]triazolo[3,4-b][1,3,4]thiadiazin-7-yl)acetic acid (72% inhibition at 0.1 mM) [Kincaid 2015]; 2-(6-(4-fluorophenyl)-3-(furan-2-yl)-7H-[1,2,4]triazolo[3,4-b][1,3,4]thiadiazin-7-yl)acetic acid (38% inhibition at 0.1 mM) [Kincaid 2015]; 3-(3-(2-(allylamino)thiazol-4-yl)-2,5-dimethyl-1H-pyrrol-1-yl)propanoic acid [Kincaid 2015]; 3-(6-(benzyloxy)-1H-indol-1-yl)propanoic acid [Kincaid 2015]; structure-based virtual screening for UDP-galactopyranose mutase ligands identifies a class of antimycobacterial agents, triazolothiadiazine inhibitors, using structures of UGMs from Aspergillus fumigatus, Trypanosoma cruzi, and Klebsiella pneumoniae (PDB ID 3INT) [Kincaid 2015]; identification of eukaryotic UDP-galactopyranose mutase inhibitors using the ThermoFAD assay. Flavopiridol does not inhibit the prokaryotic UGM from Mycobacterium tuberculosis, in contrast to the eukaryotic enzyme from Aspergillus fumigatus [Martin Del Campo 2017]; 1-[5-O-(alpha-D-galactopyranosyl)-D-glucityl]pyrimidine-2,4(3H)-dione (28% enzyme inhibition at 0.5 mM) [Kuppala 2015]; 1-[5-O-(beta-D-galactopyranosyl)-D-glucityl]pyrimidine-2,4(3H)-dione (30% enzyme inhibition at 0.5 mM) [Kuppala 2015]; synthesis of 1-[5-O-(alpha-D-galactopyranosyl)-D-glucityl]pyrimidine-2,4(3H)-dione and 1-[5-O-(beta-D-galactopyranosyl)-D-glucityl]pyrimidine-2,4(3H)-dione as non-ionic substrate mimics of substrate UDP-alpha-D-galactopyranose. The nonionic polyhydroxylated chain is intended to mimic the ionic diphosphate group and the ribose moiety in UDP-Galp and to increase the bioavailabilities of the candidate inhibitors. Inhibition assays with UGM of Mycobacterium tuberculosis show only weak inhibition of the enzyme by the compounds. Retrosynthetic analysis of the target compounds, overview [Kuppala 2015]; (2S)-2-deoxy-2-selenonium-2-[(2S,3S,4R,5S)-2,3,4,5,6-pentahydroxyhexyl]-D-arabinitol chloride (a transition-state analogue, shows about 25% inhibition at 0.5 mm) [Mahdavi-Amiri 2016]; (2S)-2-deoxy-2-sulfonium-2-[(2S,3S,4R,5S)-2,3,4,5,6-pentahydroxyhexyl]-D-arabinitol chloride (a transition-state analogue, shows about 25% inhibition at 0.5 mm) [Mahdavi-Amiri 2016]

References:
[Bakker 2005] Bakker, H.; Kleczka, B.; Gerardy-Schahn, R.; Routier, F.H. Identification and partial characterization of two eukaryotic UDP-galactopyranose mutases (2005), Biol. Chem., 386, 657-661.
[Caravano 2006a] Caravano, A.; Sinay, P.; Vincent, S.P. 1,4-Anhydrogalactopyranose is not an intermediate of the mutase catalyzed UDP-galactopyranose/furanose interconversion (2006), Bioorg. Med. Chem. Lett., 16, 1123-1125.
[Beis 2005] Beis, K.; Srikannathasan, V.; Liu, H.; Fullerton, S.W.; Bamford, V.A.; Sanders, D.A.; Whitfield, C.; McNeil, M.R.; Naismith, J.H. Crystal structures of Mycobacteria tuberculosis and Klebsiella pneumoniae UDP-galactopyranose mutase in the oxidised state and Klebsiella pneumoniae UDP-galactopyranose mutase in the (active) reduced state (2005), J. Mol. Biol., 348, 971-982.
[Eppe 2008] Eppe, G.; Peltier, P.; Daniellou, R.; Nugier-Chauvin, C.; Ferrieres, V.; Vincent, S.P. Probing UDP-galactopyranose mutase binding pocket: A dramatic effect on substitution of the 6-position of UDP-galactofuranose (2008), Bioorg. Med. Chem. Lett., 19, 814-816.
[Schmalhorst 2008] Schmalhorst, P.S.; Krappmann, S.; Vervecken, W.; Rohde, M.; Mueller, M.; Braus, G.H.; Contreras, R.; Braun, A.; Bakker, H.; Routier, F.H. Contribution of galactofuranose to the virulence of the opportunistic pathogen Aspergillus fumigatus (2008), Eukaryot. Cell, 7, 1268-1277.
[Dykhuizen 2008] Dykhuizen, E.C.; May, J.F.; Tongpenyai, A.; Kiessling, L.L. Inhibitors of UDP-galactopyranose mutase thwart mycobacterial growth (2008), J. Am. Chem. Soc., 130, 6706-6707.
[Dykhuizen 2009] Dykhuizen, E.C.; Kiessling, L.L. Potent ligands for prokaryotic UDP-galactopyranose mutase that exploit an enzyme subsite (2009), Org. Lett., 11, 193-196.
[Gruber 2009a] Gruber, T.D.; Westler, W.M.; Kiessling, L.L.; Forest, K.T. X-ray crystallography reveals a reduced substrate complex of UDP-galactopyranose mutase poised for covalent catalysis by flavin (2009), Biochemistry, 48, 9171-9173.
[Oppenheimer 2010] Oppenheimer, M.; Poulin, M.B.; Lowary, T.L.; Helm, R.F.; Sobrado, P. Characterization of recombinant UDP-galactopyranose mutase from Aspergillus fumigatus (2010), Arch. Biochem. Biophys., 502, 31-38.
[Borrelli 2010] Borrelli, S.; Zandberg, W.F.; Mohan, S.; Ko, M.; Martinez-Gutierrez, F.; Partha, S.K.; Sanders, D.A.; Av-Gay, Y.; Pinto, B.M. Antimycobacterial activity of UDP-galactopyranose mutase inhibitors (2010), Int. J. Antimicrob. Agents, 36, 364-368.
[Partha 2010] Partha, S.K.; Sadeghi-Khomami, A.; Slowski, K.; Kotake, T.; Thomas, N.R.; Jakeman, D.L.; Sanders, D.A. Chemoenzymatic synthesis, inhibition studies, and X-ray crystallographic analysis of the phosphono analog of UDP-Galp as an inhibitor and mechanistic probe for UDP-galactopyranose mutase (2010), J. Mol. Biol., 403, 578-590.
[Penman 2012] Penman, G.A.; Lockhart, D.E.; Ferenbach, A.; van Aalten, D.M. Purification, crystallization and preliminary X-ray diffraction data of UDP-galactopyranose mutase from Aspergillus fumigatus (2012), Acta Crystallogr. Sect. F, 68, 705-708.
[Tanner 2014] Tanner, J.J.; Boechi, L.; Andrew McCammon, J.; Sobrado, P. Structure, mechanism, and dynamics of UDP-galactopyranose mutase (2014), Arch. Biochem. Biophys., 544, 128-141.
[Qi 2011] Qi, J.; Oppenheimer, M.; Sobrado, P. Fluorescence polarization binding assay for Aspergillus fumigatus virulence factor UDP-galactopyranose mutase (2011), Enzyme Res., 2011, 513905.
[van Straaten 2012] van Straaten, K.E.; Routier, F.H.; Sanders, D.A. Structural insight into the unique substrate binding mechanism and flavin redox state of UDP-galactopyranose mutase from Aspergillus fumigatus (2012), J. Biol. Chem., 287, 10780-10790.
[Sun 2012] Sun, H.G.; Ruszczycky, M.W.; Chang, W.C.; Thibodeaux, C.J.; Liu, H.W. Nucleophilic participation of reduced flavin coenzyme in mechanism of UDP-galactopyranose mutase (2012), J. Biol. Chem., 287, 4602-4608.
[Kincaid 2015] Kincaid, V.A.; London, N.; Wangkanont, K.; Wesener, D.A.; Marcus, S.A.; Heroux, A.; Nedyalkova, L.; Talaat, A.M.; Forest, K.T.; Shoichet, B.K.; Kiessling, L.L. Virtual screening for UDP-galactopyranose mutase ligands identifies a new class of antimycobacterial agents (2015), ACS Chem. Biol., 10, 2209-2218 .
[Sobrado 2017] Sobrado, P.; Tanner, J.J. Multiple functionalities of reduced flavin in the non-redox reaction catalyzed by UDP-galactopyranose mutase (2017), Arch. Biochem. Biophys., 632, 59-65 .
[Martin Del Campo 2017] Martin Del Campo, J.S.; Eckshtain-Levi, M.; Sobrado, P. Identification of eukaryotic UDP-galactopyranose mutase inhibitors using the ThermoFAD assay (2017), Biochem. Biophys. Res. Commun., 493, 58-63 .
[Da Fonseca 2014] Da Fonseca, I.; Qureshi, I.A.; Mehra-Chaudhary, R.; Kizjakina, K.; Tanner, J.J.; Sobrado, P. Contributions of unique active site residues of eukaryotic UDP-galactopyranose mutases to substrate recognition and active site dynamics (2014), Biochemistry, 53, 7794-7804 .
[Mehra-Chaudhary 2016] Mehra-Chaudhary, R.; Dai, Y.; Sobrado, P.; Tanner, J.J. In crystallo capture of a covalent intermediate in the UDP-galactopyranose mutase reaction (2016), Biochemistry, 55, 833-836 .
[Pierdominici-Sottile 2018] Pierdominici-Sottile, G.; Cossio-Perez, R.; Da Fonseca, I.; Kizjakina, K.; Tanner, J.J.; Sobrado, P. Steric control of the rate-limiting step of UDP-galactopyranose mutase (2018), Biochemistry, 57, 3713-3721 .
[Kuppala 2015] Kuppala, R.; Borrelli, S.; Slowski, K.; Sanders, D.A.; Ravindranathan Kartha, K.P.; Pinto, B.M. Synthesis and biological evaluation of nonionic substrate mimics of UDP-Galp as candidate inhibitors of UDP galactopyranose mutase (UGM) (2015), Bioorg. Med. Chem. Lett., 25, 1995-1997 .
[Mahdavi-Amiri 2016] Mahdavi-Amiri, Y.; Mohan, S.; Borrelli, S.; Slowski, K.; Sanders, D.A.; Pinto, B.M. Mechanism-based candidate inhibitors of uridine diphosphate galactopyranose mutase (UGM) (2016), Carbohydr. Res., 419, 1-7 .
[Shi 2016] Shi, Y.; Colombo, C.; Kuttiyatveetil, J.R.; Zalatar, N.; van Straaten, K.E.; Mohan, S.; Sanders, D.A.; Pinto, B.M. A second, druggable binding site in UDP-galactopyranose mutase from Mycobacterium tuberculosis? (2016), ChemBioChem, 17, 2264-2273 .
[van Straaten 2015] van Straaten, K.E.; Kuttiyatveetil, J.R.; Sevrain, C.M.; Villaume, S.A.; Jimenez-Barbero, J.; Linclau, B.; Vincent, S.P.; Sanders, D.A. Structural basis of ligand binding to UDP-galactopyranose mutase from Mycobacterium tuberculosis using substrate and tetrafluorinated substrate analogues (2015), J. Am. Chem. Soc., 137, 1230-1244 .
[Alam 2014] Alam, M.K.; van Straaten, K.E.; Sanders, D.A.; Kaminskyj, S.G. Aspergillus nidulans cell wall composition and function change in response to hosting several Aspergillus fumigatus UDP-galactopyranose mutase activity mutants (2014), PLoS ONE, 9, e85735 .